Some-tRNA (cpd29578) in ModelSEED biochemistry

Formed in:
- H2O + N-Substituted-Aminoacyl-tRNA <=> N-Substituted-Amino-Acids + Some-tRNA (rxn27707, EC 3.1.1.29)
Consumed in:
- DMAPP + Some-tRNA <=> PPi + Prenyl-tRNAs (rxn28296, EC 2.5.1.8)
- S-Adenosyl-L-methionine + Some-tRNA <=> S-Adenosyl-homocysteine + tRNA containing N2-methylguanine (rxn29926, EC 2.1.1.32)
- Some-tRNA + IPP <=> PPi + tRNA-Containing-6Isopentenyladenosine (rxn29933, EC 2.5.1.8)